Reaction: 3-sulfanylpropanoate (MNXM10054) + a [methyl-Co(III) methanethiol-specific corrinoid protein] (MNXM7530) = H(+) (MNXM1) + 3-(methylsulfanyl)propanoate (MNXM727957) + a [Co(I) methanethiol-specific corrinoid protein] (MNXM7546)
Mass and charge balanced.
Compounds:
- 3-sulfanylpropanoate (MNXM10054; chebi:86386), C3H5O2S, charge -1, SMILES O=C([O-])CCS
- a [methyl-Co(III) methanethiol-specific corrinoid protein] (MNXM7530; metacycM:Methylated-MtsB-Proteins), C55H82CoN14O9*2, charge 1, SMILES [*]N[C@@H](CC1=CNC=[N+]1[Co-3]123(C)N4C5=C(C)C6=[N+]1C(=CC1=[N+]2C(=C(C)C2=[N+]3[C@@](C)([C@H]4[C@H](CC(N)=O)[C@@]5(C)CCC(=O)NC[C@@H](C)O)[C@@](C)(CC(N)=O)[C@@H]2CCC(N)=O)[C@@](C)(CC(N)=O)[C@@H]1CCC(N)=O)C(C)(C)[C@@H]6CCC(N)=O)C([*])=O
- H(+) (MNXM1; mnx:PROTON), H, charge 1, SMILES [H+]
- 3-(methylsulfanyl)propanoate (MNXM727957; chebi:49016), C4H7O2S, charge -1, SMILES CSCCC(=O)[O-]
- a [Co(I) methanethiol-specific corrinoid protein] (MNXM7546; metacycM:MtsB-Proteins), C54H79CoN14O9*2, charge 0, SMILES [*]N[C@@H](CC1=CNC=[N+]1[Co-4]123N4C5=C(C)C6=[N+]1C(=CC1=[N+]2C(=C(C)C2=[N+]3[C@@](C)([C@H]4[C@H](CC(N)=O)[C@@]5(C)CCC(=O)NC[C@@H](C)O)[C@@](C)(CC(N)=O)[C@@H]2CCC(N)=O)[C@@](C)(CC(N)=O)[C@@H]1CCC(N)=O)C(C)(C)[C@@H]6CCC(N)=O)C([*])=O

The same reaction in each source database:
- MetaCyc: 3-(methylsulfanyl)propanoate + a [Co(I) methanethiol-specific corrinoid protein] + H+ <=> a [methyl-Co(III) methanethiol-specific corrinoid protein] + 3-sulfanylpropanoate
- ModelSEED: H+ + 3-Methylthiopropionate + MtsB-Proteins = 3-mercaptopropanoic acid + Methylated-MtsB-Proteins

Names: RXN-8130.c; methylated-thiol--coenzyme M methyltransferase
EC numbers: 2.1.1.251 (methylated-thiol--coenzyme M methyltransferase)
Source identifiers: MetaCyc RXN-8130, ModelSEED rxn24640
MetaNetX MNXR122151
